Reaction: O2 + (+)-Catechin <-> H2O + Catechin-O-quinone (SABIO-RK)

Prunus persica: monophenol monooxygenase (EC 1.14.18.1). Source: Kinetic analysis of catechin oxidation by polyphenol oxidase at neutral pH (PMID 15184068).
  (+)-Catechin + O2 => H2O + Catechin-O-quinone; inhibited by Tropolone; rate law Michaelis-Menten; pH 7.5, 25 °C; Ki(Tropolone) 7.7e-05 M, concentration(unknown compound) 0.0352 mg/ml, Km((+)-Catechin) 0.0002 M, concentration((+)-Catechin) 0 to 0.0025 M